A drug

## Properties
Component: (Bismuth subcitrate | Bismuth subcitrate potassium), Tetracycline hydrochloride, Metronidazole

## Efficacy
Antibacterial

## Diseases
Helicobacter pylori infection

Name of this drug: Bismuth subcitrate, tetracycline and metronidazole
KEGG drug D10245
Also called: Helidac (TN); Pylera (TN)

## Classification
Anatomical Therapeutic Chemical (ATC) classification > A ALIMENTARY TRACT AND METABOLISM > A02 DRUGS FOR ACID RELATED DISORDERS > A02B DRUGS FOR PEPTIC ULCER AND GASTRO-OESOPHAGEAL REFLUX DISEASE (GORD) > A02BD Combinations for eradication of Helicobacter pylori > A02BD08 Bismuth subcitrate, tetracycline and metronidazole
USP drug classification > Gastrointestinal Agents > Gastrointestinal Agents, Other > Bismuth Subcitrate Potassium/ Metronidazole/ Tetracycline Hydrochloride
Antimicrobials > Antibacterials > Protein biosynthesis inhibitor > Tetracycline
New drug approvals in the USA [br08319.html] > New molecular entities and new therapeutic biological products
New drug approvals in the USA, Europe and Japan [br08328.html] > Approval dates by FDA, EMA and PMDA

## Comment
ATC code: A02BD08
Product: D10245<US>

## Cross-references
PubChem: 163312276
